Automatic matches of the figure's words to Homo sapiens gene names (unchecked): CD63, CD9, RHO, CDH1, LOXL2, IGFBP1, IGFBP3, IGFBP5, CD44
Automatic matches of the figure's words to Mus musculus gene names (unchecked): Cd63, Cd9, Apk, Rho, Cdh1, Loxl2, Igfbp1, Igfbp3, Igfbp5, Cd44, Fasl

Caption: Release of TEX and their molecular cargo composition. Stress conditions such as hypoxia, acidic pH, anti-angiogenic factors, ionizing radiation, increased Ca2+ concentration, or heparanase activity are considered to stimulate the release of TEX. The protein cargo of TEX can be distinguished between luminal and membrane-bound molecules. The membrane-associated factors may include CD63, CD9, CD81, intercellular adhesion molecule (ICAM), epithelial adhesion molecule (EpCAM), CD44, FasL, programmed cell death protein 1 (PD-1), TNF-related apoptosis-inducing ligand (TRAIL), while TEX encapsulate proteins such as programmed cell death 6-interacting protein (ALIX), Rab proteins, dynamine, lysosome associated membrane proteins (LAMPs); signaling pathway components such as mitogen-activated protein kinase (MAPK), Rho, extracellular signal-regulated protein kinases 1 and 2 (ERK1/2), Wnt; cytoskeletal proteins such as actin and tubulin; and proangiogenic factors such as vascular endothelial growth factor (VEGF), basic fibroblast growth factor (bFGF), transforming growth factor-β (TGF-β).
Paper: Potential Roles of Tumor Cell- and Stroma Cell-Derived Small Extracellular Vesicles in Promoting a Pro-Angiogenic Tumor Microenvironment. Nils Ludwig, et al. Cancers (Basel). 2020 Dec;12(12):3599. PMC7760552, F2
Pathway figure: Release of TEX and their molecular cargo composition
